A KEGG ortholog group

## Functional classification
* KEGG Orthology (KO) > Brite Hierarchies > Protein families: genetic information processing > Membrane trafficking
* Membrane trafficking > Protein recycling > Others > Others

The ortholog described above: VPS10 domain-containing receptor SorCS1
KEGG ortholog K27081
Symbol: SORC1

## Genes in model organisms
* Homo sapiens (human): SORCS1
* Mus musculus (house mouse): Sorcs1
* Rattus norvegicus (rat): Sorcs1
* Danio rerio (zebrafish): sorcs1

## Cross-references
* TC: 9.A.63.1.5

## References
* Hermey G et al. Characterization of sorCS1, an alternatively spliced receptor with completely different cytoplasmic domains that mediate different trafficking in cells. J Biol Chem 278:7390-6 (2003) doi:10.1074/jbc.M210851200
